Relations of Homo sapiens PPP2R5A in PhosphoSitePlus, through Pathway Commons

PPP2R5A has its phosphorylation controlled by EIF2AK2 [PMID 10866685, 18957415, 20685959, 29175459]; PRKCA [PMID 18669648, 20068231, 20363803, 21406692, 21857030, 21983960 and 10 more].